VTC2 cycle (MetaCyc pathway; reactions matched in BKMS-react)

1. GDP-beta-L-galactose + alpha-D-mannose 1-phosphate = beta-L-galactose 1-phosphate + GDP-alpha-D-mannose
   enzyme: GDP-L-galactose/GDP-D-glucose: hexose 1-phosphate guanylyltransferase (EC 2.7.7.69) [Arabidopsis thaliana VTC2, VTC5]
   note: natural substrates
   ids: KEGG R07678; MetaCyc RXN4FS-12; BRENDA BR49007
2. GDP-alpha-D-mannose = GDP-beta-L-galactose
   enzyme: GDP-mannose 3,5-epimerase (EC 5.1.3.18) [Arabidopsis thaliana At5g28840]
   note: natural substrates
   ids: KEGG R00889; MetaCyc RXN-7772; SABIO-RK 9255; BRENDA BR193,BS934
Gene names in square brackets are Swiss-Prot proteins with that EC number.